UDP-glucuronosyltransferase 2B17 (gene UGT2B17, UniProt O75795, HMDBP00488, locus 4q13); also called C19-steroid-specific UDP-glucuronosyltransferase, C19-steroid-specific UDPGT, UDPGT 2B17

Organism: Homo sapiens
Type: enzyme
EC: 2.4.1.17
Location: Endoplasmic reticulum membrane; Microsome membrane; Single-pass membrane protein (Potential); Single-pass membrane protein (Potential)
General function: Involved in transferase activity, transferring hexosyl groups
Specific function: UDPGT is of major importance in the conjugation and subsequent elimination of potentially toxic xenobiotics and endogenous compounds. The major substrates of this isozyme are eugenol > 4-methylumbelliferone > dihydrotestosterone (DHT) > androstane-3-alpha,17-beta-diol (3-alpha-diol) > testosterone > androsterone (ADT).
Domains: UDPGT (PF00201)

Reactions:
Uridine diphosphate glucuronic acid + acceptor = Uridine 5'-diphosphate + acceptor beta-D-glucuronoside (experimental data)
reaction R01383 (experimental data)
reaction R02358 (experimental data)
reaction R02389 (experimental data)
reaction R02478 (experimental data)
reaction R02502 (experimental data)
all-trans-Retinoic acid + Uridine diphosphate glucuronic acid = Retinoyl b-glucuronide + Uridine 5'-diphosphate (experimental data; R02902)
Estradiol + Uridine diphosphate glucuronic acid = 17-beta-Estradiol-3-glucuronide + Uridine 5'-diphosphate (experimental data; R03091)
reaction R04352 (experimental data)
reaction R04353 (experimental data)
reaction R04354 (experimental data)
reaction R04683 (experimental data)
2,2,2-Trichloroethanol + Uridine diphosphate glucuronic acid = Trichloroethanol glucuronide + Uridine 5'-diphosphate (experimental data; R07106)
reaction R08259 (experimental data)
reaction R08261 (experimental data)
reaction R08262 (experimental data)
reaction R08263 (experimental data)
reaction R08615 (experimental data)
reaction R09426 (experimental data)
4-(Methylnitrosamino)-1-(3-pyridyl)-1-butanol + Uridine diphosphate glucuronic acid = NNAL-N-glucuronide + Uridine 5'-diphosphate (experimental data; R09427)
Uridine diphosphate glucuronic acid + Acceptor = Uridine 5'-diphosphate + Acceptor beta-D-glucuronoside (experimental data; R09428)

Pathways:
17-Beta Hydroxysteroid Dehydrogenase III Deficiency (SMP00356); Androgen and Estrogen Metabolism (SMP00068); Aromatase deficiency (SMP00565); Ascorbate and aldarate metabolism (map00053); Chemical carcinogenesis - DNA adducts (map05204); Drug metabolism - cytochrome P450 (map00982); Drug metabolism - other enzymes (map00983); Metabolism of xenobiotics by cytochrome P450 (map00980); Pentose and glucuronate interconversions (map00040); Porphyrin and chlorophyll metabolism (map00860); Retinol metabolism (map00830); Starch and sucrose metabolism (map00500); Steroid hormone biosynthesis (map00140)

Associated metabolites:
Androsterone glucuronide; Testosterone glucuronide; 5-alpha-Dihydrotestosterone glucuronide; 4-Hydroxyandrostenedione glucuronide; 3,17-Androstanediol glucuronide; Ethyl glucuronide (PMID 16139098); Dehydroisoandrosterone 3-glucuronide; 6-Dehydrotestosterone glucuronide; 11-Oxo-androsterone glucuronide; 3-alpha-Androstanediol glucuronide; Dehydroepiandrosterone 3-glucuronide; Estradiol-17alpha 3-D-glucuronoside; 11-beta-Hydroxyandrosterone-3-glucuronide; 15-Hydroxynorandrostene-3,17-dione glucuronide; 17-Hydroxyandrostane-3-glucuronide; 3-alpha-hydroxy-5-alpha-androstane-17-one 3-D-glucuronide; Androsterone (PMID 9364925); Eugenol; Testosterone; 2-Methoxyestrone; Bilirubin; Estrone; Estradiol; Estriol; Uridine 5'-diphosphate; 2-Methoxyestradiol; Etiocholanolone; 3-Methoxy-4-hydroxyphenylglycol glucuronide; Valproic acid glucuronide; Uridine diphosphate glucuronic acid; Cotinine glucuronide; trans-3-Hydroxycotinine glucuronide; Nicotine glucuronide; all-trans-Retinoic acid; Isovalerylglucuronide; Lithocholate 3-O-glucuronide; Cholic acid glucuronide; Glycochenodeoxycholic acid 3-glucuronide; Deoxycholic acid 3-glucuronide; Testosterone sulfate; Retinoyl b-glucuronide; Bilirubin diglucuronide; 2-Methoxyestrone 3-glucuronide; Estrone glucuronide; Etiocholanolone glucuronide; Codeine; 17-beta-Estradiol-3-glucuronide; 2-Methoxy-estradiol-17b 3-glucuronide; Estriol-16-Glucuronide; 1-Salicylate glucuronide; 17-beta-Estradiol glucuronide; Pregnanediol 3-O-glucuronide; Indoxyl glucuronide; Cortolone-3-glucuronide; 17-alpha-Estradiol-3-glucuronide; Phenethylamine glucuronide; Benzoyl glucuronide (Benzoic acid); Thyroxine glucuronide; Tyramine glucuronide; Dopamine glucuronide; Cholesterol glucuronide; Palmitoyl glucuronide; Bilirubin glucuronide; Estriol-17-glucuronide; Ketoprofen glucuronide; Estriol-3-glucuronide; Epinephrine glucuronide; Retinyl beta-glucuronide; Dextrorphan O-glucuronide; 25-Hydroxyvitamin D2-25-glucuronide; Ibuprofen glucuronide; Vitamin D2 3-glucuronide; Aldosterone 18-glucuronide; Triiodothyronine glucuronide; Octanoylglucuronide; 2-Phenylethanol glucuronide; 3-alpha,20-alpha-Dihydroxy-5-beta-pregnane 3-glucuronide; Cholestane-3,7,12,25-tetrol-3-glucuronide; Estriol 3-sulfate 16-glucuronide; Tetrahydroaldosterone-3-glucuronide; 25-Hydroxyvitamin D2 25-(beta-glucuronide); (23S)-23,25-dihdroxy-24-oxovitamine D3 23-(beta-glucuronide); 6-Hydroxy-5-methoxyindole glucuronide; 5-Hydroxy-6-methoxyindole glucuronide; 11-Hydroxyprogesterone 11-glucuronide; E-3179 (PMID 19515014); 2,2,2-Trichloroethanol; Trichloroethanol glucuronide; SN-38; SN38 glucuronide; Codeine-6-glucuronide; Morphine; Morphine-3-glucuronide; Morphine-6-glucuronide; Water; D-Glucuronic acid; 4-(Methylnitrosamino)-1-(3-pyridyl)-1-butanol; 4-(Methylnitrosamino)-1-(3-pyridyl)-1-butanol glucuronide; NNAL-N-glucuronide

Gene Ontology:
Biological process: steroid metabolic process
Cellular component: membrane; integral to membrane; endoplasmic reticulum membrane
Function: transferase activity; catalytic activity; transferase activity, transferring glycosyl groups; transferase activity, transferring hexosyl groups
Molecular function: glucuronosyltransferase activity
Process: metabolic process

References:
PMID 8798464, PMID 9364925, PMID 18992858